CCKBR: innate immunity interactions
Curated in InnateDB. Organism: Homo sapiens.

- CCKBR interacts with EGR1 (physical association; CCKBR dna). chromatin immunoprecipitation assay, prostate cancer cell line, PMID 19032775